Overview of NPM1 functions in various DNA damage response pathways
Nucleophosmin: from structure and function to disease development. Joseph K. Box, et al. BMC Mol Biol. 2016;17(1):19. PMC4995807, F5

Overview of NPM1 functions in various DNA damage response pathways. NPM1 has been shown to modulate the BER pathway as well as the translesion synthesis by modulating the levels of apurinic/apyrimidinic endonuclease 1 (APE1) and polymerase eta. In the absence of NPM1 or with the expression of non-phosphorylatable NPM1, double-strand break repair by homologous recombination fails to be completed, however the exact mechanism of NPM1 function in these pathway remain to be fully elucidated
